Osmr (MGI:MGI:1330819)
Organism: Mus musculus
Type: Gene Ontology causal activity model

Annotated activities:
- Osmr has cytokine binding; input Il31 [physical interaction: PMID 21182835]
- Osmr acts causally upstream of or within cell surface receptor signaling pathway [author statement supported by traceable reference: PMID 9920829]
- Osmr has oncostatin-M receptor activity [direct assay: PMID 9920829]
Other statements:
- Osmr (located in external side of plasma membrane) [direct assay: PMID 21182835]
- Osmr (located in plasma membrane) [author statement supported by traceable reference: PMID 9584176]